Curated chemical-gene interactions, Comparative Toxicogenomics Database
Organism: Mus musculus

Effects on cell and tissue processes:
- the compound results in increased negative regulation of apoptotic process, in Neurons (PMID 37673200)
- the compound results in increased negative regulation of neuron apoptotic process, in Neurons (PMID 37673200)

Compound: buyang huanwu (MeSH C460102)
